PARP1
Type: protein
Organism: Homo sapiens
Identifier: P09874
Protein name: Poly [ADP-ribose] polymerase 1

Targets:
PARP1 down-regulates Apoptosis (phenotype) (indirect). PMID 11907276
PARP1 up-regulates the quantity of CHD2 by binding. PMID 26895424
PARP1 up-regulates the activity of POLA1 by binding. PMID 9518481
PARP1 is a component of SNAIL/RELA/PARP1 (complex). PMID 22223884
PARP1 up-regulates the activity of KDM5B by relocalization. PMID 33859667
PARP1 up-regulates the activity of MRE11 by relocalization. PMID 19629035
PARP1 up-regulates the activity of TP53 by relocalization. PMID 17891139
PARP1 increases the expression of THBD by transcriptional regulation (indirect). PMID 21489980
PARP1 represses the expression of SERPINF1 by transcriptional regulation (indirect). PMID 18312852
PARP1 represses the expression of THBD by transcriptional regulation (indirect). PMID 21489980